Isoproterenol (part 1 of 2)
Homo sapiens, Comparative Toxicogenomics Database, MeSH D007545

Isoproterenol results in decreased expression of mRNA:
- ABCB4, ABCC3, ARNT2, BAK1, BAX, BCL2L1, C3, CASP1, CCL7, FHL1, HIF1AN, HSPA1L, HSPA5, HSPA8, IL1A, IL4, IL6, NOS2, REG3G, SFN, TIMP1, TNF, TNFRSF1A, TP53, UCP3 (PMID 24286936)
- IL1B, PTGS2, TNFAIP6 (PMID 32816093)
- CYP1A1 (PMID 15627480)
- TGFB1 (PMID 11821714)

Isoproterenol results in increased expression of mRNA:
- AHR, APAF1, BCL2L11, CASP1, HIF3A, HSPA1L, HSPA2, IL1A, IL1B, IL6, PMAIP1, TNF, TP53, UCP3, VEGFA (PMID 24286936)
- CXCL8, EREG, IL24, SLC7A11, SLPI (PMID 32816093)
- HMOX1, MMP2 (PMID 24929186)
- NPPA, NPPB (PMID 34023961)
- ADRB2 (PMID 19483313)
- ALPP (PMID 16036225)
- MMP9 (PMID 16574429)

Isoproterenol results in increased expression of protein:
- CCL3, IL12B, IL1B, IL4, IL6, IL7, TIMP3, TNF (PMID 24286936)
- AGT, REN (PMID 1653766)
- GRK2 (PMID 9788834)
- HMOX1 (PMID 19483313)

Isoproterenol results in increased activity of protein:
- ADRB1 (PMID 12761341)
- ADRB2 (PMID 21629661)
- ADRB3 (PMID 18553954)
- CFTR (PMID 15039139)
- REN (PMID 6314140)

Isoproterenol results in increased phosphorylation of protein:
- MAPK1, MAPK3 (PMID 17925438)
- ADRB1 (PMID 18787115)
- ADRB2 (PMID 16980553)
- RYR2 (PMID 21743453)

Isoproterenol results in decreased expression of protein:
- TIMP4, VEGFA (PMID 24286936)
- FN1 (PMID 11821714)
- PARP1 (PMID 29438734)
- TFRC (PMID 2989362)

Isoproterenol results in decreased secretion of protein:
- CCL17 (PMID 12871855)
- IFNG (PMID 15342205)
- LEP (PMID 11022189)

Isoproterenol affects the expression of mRNA:
- ADRB2 (PMID 24705868)

Isoproterenol results in increased uptake of protein:
- ADRB2 (PMID 17925438)

Isoproterenol affects the localization of protein:
- ARRB2 (PMID 17482545)

Isoproterenol binds to protein:
- SOD1 (PMID 23612299)

Isoproterenol binds to protein mutant form:
- SOD1 (PMID 23612299)

Interactions in context:
- [Isoproterenol co-treated with Miconazole] results in increased activity of ADCY9 protein alternative form (PMID 30607468)
- ADRB1 protein polymorphism affects the susceptibility to Isoproterenol (PMID 14502278)
- Atenolol inhibits the reaction [Isoproterenol results in increased activity of ADRB1 protein] (PMID 12761341)
- Carvedilol inhibits the reaction [Isoproterenol results in increased activity of ADRB1 protein] (PMID 12761341)
- CGP 12177 inhibits the reaction [Isoproterenol results in increased activity of ADRB1 protein] (PMID 12761341)
- CGP 20712A inhibits the reaction [Isoproterenol results in increased activity of ADRB1 protein] (PMID 12761341)
- Isoproterenol binds to and results in increased activity of ADRB1 protein (PMID 14730417, 15627480, 17200720)
- [Isoproterenol binds to and results in increased activity of ADRB1 protein] which results in increased abundance of Cyclic AMP (PMID 14730417, 17200720)
- Isoproterenol inhibits the reaction [cyanopindolol binds to ADRB1 protein] (PMID 14730417)
- Isoproterenol inhibits the reaction [Iodocyanopindolol binds to ADRB1 protein] (PMID 8096834)
- Isoproterenol promotes the reaction [ADRB1 protein binds to ARRB1 protein] (PMID 18787115)
- Isoproterenol promotes the reaction [ADRB1 protein binds to ARRB2 protein] (PMID 18787115)
- Isoproterenol promotes the reaction [ADRB1 protein results in increased abundance of Cyclic AMP] (PMID 18787115)
- Isoproterenol promotes the reaction [ADRB1 protein results in increased uptake of EGFR protein] (PMID 18787115)
- Propranolol inhibits the reaction [Isoproterenol results in increased activity of ADRB1 protein] (PMID 12761341)
- 4-(1H-imidazol-4-ylmethyl)piperidine promotes the reaction [Isoproterenol results in increased activity of ADRB2 protein] (PMID 17196553)
- Atenolol inhibits the reaction [Isoproterenol binds to and results in increased activity of ADRB2 protein] (PMID 12920204)
- Atenolol inhibits the reaction [[Isoproterenol binds to and results in increased activity of ADRB2 protein] which results in increased abundance of Cyclic AMP] (PMID 12920204)
- clobenpropit promotes the reaction [Isoproterenol results in increased activity of ADRB2 protein] (PMID 17196553)
- Cobalt promotes the reaction [Isoproterenol binds to and results in increased activity of ADRB2 protein] (PMID 11752207)
- Histamine promotes the reaction [Isoproterenol results in increased activity of ADRB2 protein] (PMID 17196553)
- ICI 118551 inhibits the reaction [Isoproterenol binds to and results in increased activity of ADRB2 protein] (PMID 12920204, 16036225)
- ICI 118551 inhibits the reaction [[Isoproterenol binds to and results in increased activity of ADRB2 protein] which results in increased abundance of Cyclic AMP] (PMID 12920204)
- ICI 118551 inhibits the reaction [Isoproterenol results in increased activity of ADRB2 protein] (PMID 34601065)
- imidazole promotes the reaction [Isoproterenol results in increased activity of ADRB2 protein] (PMID 17196553)
- [Isoproterenol binds to ADRB2 protein] which results in increased phosphorylation of MAPK1 protein (PMID 17925438)
- [Isoproterenol binds to ADRB2 protein] which results in increased phosphorylation of MAPK3 protein (PMID 17925438)
- Isoproterenol binds to and results in increased activity of ADRB2 protein (PMID 10516654, 12920204, 14730417)
- [Isoproterenol binds to and results in increased activity of ADRB2 protein] which results in increased abundance of Cyclic AMP (PMID 10516654, 12920204, 14730417)
- [Isoproterenol binds to and results in increased activity of ADRB2 protein] which results in increased phosphorylation of and results in increased activity of MAPK1 protein (PMID 16980553)
- [Isoproterenol binds to and results in increased activity of ADRB2 protein] which results in increased phosphorylation of and results in increased activity of MAPK3 protein (PMID 16980553)
- Isoproterenol inhibits the reaction [cyanopindolol binds to ADRB2 protein] (PMID 14730417)
- Isoproterenol promotes the reaction [ADRB2 protein binds to ARRB2 protein] (PMID 17925438)
- [Isoproterenol results in increased activity of ADRB2 protein] which results in increased chemical synthesis of Cyclic AMP (PMID 27825928)
- Ketotifen inhibits the reaction [[Terbutaline binds to and results in increased activity of ADRB2 protein] which results in decreased susceptibility to Isoproterenol] (PMID 10226872)
- Propranolol inhibits the reaction [Isoproterenol binds to and results in increased activity of ADRB2 protein] (PMID 12920204)
- Propranolol inhibits the reaction [[Isoproterenol binds to and results in increased activity of ADRB2 protein] which results in increased abundance of Cyclic AMP] (PMID 12920204)
- [Terbutaline binds to and results in increased activity of ADRB2 protein] which results in decreased susceptibility to Isoproterenol (PMID 10226872)
- Zinc promotes the reaction [Isoproterenol binds to and results in increased activity of ADRB2 protein] (PMID 11752207)
- Isoproterenol binds to and results in increased activity of ADRB3 protein (PMID 14730417, 1682311)
- [Isoproterenol binds to and results in increased activity of ADRB3 protein] which results in increased abundance of Cyclic AMP (PMID 14730417)
- Isoproterenol inhibits the reaction [cyanopindolol binds to ADRB3 protein] (PMID 14730417)
- L 748,337 inhibits the reaction [Isoproterenol results in increased activity of ADRB3 protein] (PMID 18820136)
- Propranolol inhibits the reaction [Isoproterenol results in increased expression of AGT protein] (PMID 1653766)
- Amphetamine promotes the reaction [Isoproterenol results in increased expression of ALPP mRNA] (PMID 16036225)
- Chlorpromazine inhibits the reaction [Isoproterenol results in increased expression of ALPP mRNA] (PMID 16036225)
- Clozapine inhibits the reaction [Isoproterenol results in increased expression of ALPP mRNA] (PMID 16036225)
- Desipramine inhibits the reaction [Isoproterenol results in increased expression of ALPP mRNA] (PMID 16036225)
- ICI 118551 inhibits the reaction [Isoproterenol results in increased expression of ALPP mRNA] (PMID 16036225)
- norfluoxetine inhibits the reaction [Isoproterenol results in increased expression of ALPP mRNA] (PMID 16036225)
- ARRB2 protein promotes the reaction [Isoproterenol results in increased phosphorylation of MAPK1 protein] (PMID 17925438)
- ARRB2 protein promotes the reaction [Isoproterenol results in increased phosphorylation of MAPK3 protein] (PMID 17925438)
- S-nitrosocysteine inhibits the reaction [Isoproterenol affects the localization of ARRB2 protein] (PMID 17482545)
- BMP10 protein inhibits the reaction [Isoproterenol results in increased expression of CASP3 protein] (PMID 31712309)
- BMP10 protein results in decreased susceptibility to Isoproterenol (PMID 31712309)
- STAT3 protein affects the reaction [BMP10 protein results in decreased susceptibility to Isoproterenol] (PMID 31712309)
- Acetylcysteine inhibits the reaction [Isoproterenol results in increased activity of and results in increased cleavage of CASP3 protein] (PMID 17136323)
- Isoproterenol results in increased activity of and results in increased cleavage of CASP3 protein (PMID 17136323)
- Acetylcysteine inhibits the reaction [Isoproterenol results in increased activity of and results in increased cleavage of CASP7 protein] (PMID 17136323)
- Isoproterenol results in increased activity of and results in increased cleavage of CASP7 protein (PMID 17136323)
- Isoproterenol inhibits the reaction [lipopolysaccharide, Escherichia coli O111 B4 results in increased expression of CCL3 protein] (PMID 12538206)
- Baclofen promotes the reaction [Isoproterenol results in increased activity of CFTR protein] (PMID 15151902)
- Enkephalin, Leucine-2-Alanine promotes the reaction [Isoproterenol results in increased activity of CFTR protein] (PMID 15151902)
- [Isoproterenol co-treated with Adenosine] results in increased activity of CFTR protein (PMID 15039139)
- Serotonin promotes the reaction [Isoproterenol results in increased activity of CFTR protein] (PMID 15151902)
- COMT protein results in increased methylation of Isoproterenol (PMID 11160877)
- Isoproterenol promotes the reaction [Lipopolysaccharides results in increased expression of CXCL8 mRNA] (PMID 21088047)
- Isoproterenol promotes the reaction [Lipopolysaccharides results in increased expression of CXCL8 protein] (PMID 9258252)
- Isoproterenol inhibits the reaction [Tetrachlorodibenzodioxin results in increased activity of CYP1A2 protein] (PMID 18493746)
- Egtazic Acid inhibits the reaction [GNAL protein results in increased susceptibility to Isoproterenol] (PMID 15598656)
- GNAL protein results in increased susceptibility to Isoproterenol (PMID 15598656)
- Egtazic Acid inhibits the reaction [GNAS protein results in increased susceptibility to Isoproterenol] (PMID 15598656)
- GNAS protein results in increased susceptibility to Isoproterenol (PMID 15598656)
- N-(2-(4-bromocinnamylamino)ethyl)-5-isoquinolinesulfonamide inhibits the reaction [Isoproterenol results in increased expression of HMOX1 protein] (PMID 19483313)
- Propranolol inhibits the reaction [Isoproterenol results in increased expression of HMOX1 protein] (PMID 19483313)
- IL1RN protein affects the susceptibility to Isoproterenol (PMID 10487780)
- IL5RA protein affects the susceptibility to Isoproterenol (PMID 10487780)
- Isoproterenol promotes the reaction [Lipopolysaccharides results in increased expression of IL6 mRNA] (PMID 21088047)
- Isoproterenol promotes the reaction [Theophylline inhibits the reaction [Platelet Activating Factor results in increased expression of ITGAM protein]] (PMID 9762784)
- Isoproterenol results in increased activity of [KCNQ1 protein binds to KCNE1 protein] (PMID 16909339)
- N-(2-(4-bromocinnamylamino)ethyl)-5-isoquinolinesulfonamide inhibits the reaction [Isoproterenol results in increased activity of [KCNQ1 protein binds to KCNE1 protein]] (PMID 16909339)
- Propranolol inhibits the reaction [Isoproterenol results in decreased secretion of LEP protein] (PMID 11022189)
- Isoproterenol inhibits the reaction [Estradiol results in decreased phosphorylation of MAPK1 protein] (PMID 15292328)
- Isoproterenol inhibits the reaction [Estradiol results in decreased phosphorylation of MAPK3 protein] (PMID 15292328)
- Propranolol inhibits the reaction [Isoproterenol results in increased expression of MMP9 mRNA] (PMID 16574429)
- MYBPC3 mutant form results in increased susceptibility to [Isoproterenol co-treated with Phenylephrine] (PMID 22076249)
- PEBP1 protein promotes the reaction [Isoproterenol results in increased abundance of Cyclic AMP] (PMID 26670611)
- Propranolol inhibits the reaction [Isoproterenol results in increased expression of REN protein] (PMID 1653766)
- Carvedilol inhibits the reaction [Isoproterenol results in increased phosphorylation of RYR2 protein] (PMID 21743453)
- Isoproterenol inhibits the reaction [TNF protein results in increased secretion of SELE mRNA] (PMID 8780174)
- Isoproterenol promotes the reaction [Theophylline inhibits the reaction [Platelet Activating Factor results in increased secretion of SELL protein]] (PMID 9762784)
- Isoproterenol inhibits the reaction [Lipopolysaccharides results in increased expression of TNF mRNA] (PMID 8096834)

Effects on cell and tissue processes:
- Isoproterenol results in increased activation of adenylate cyclase activity, in Trabecular Meshwork, Subcellular Fractions (PMID 8103041)
- Egtazic Acid inhibits the reaction [[GNAL protein results in increased susceptibility to Isoproterenol] which results in increased adenylate cyclase-activating adrenergic receptor signaling pathway], in HeLa Cells (PMID 15598656)
- Egtazic Acid inhibits the reaction [[[GNAL protein results in increased susceptibility to Isoproterenol] which results in increased adenylate cyclase-activating adrenergic receptor signaling pathway] which results in increased positive regulation of calcium ion import across plasma membrane], in HeLa Cells (PMID 15598656)
- Egtazic Acid inhibits the reaction [[GNAS protein results in increased susceptibility to Isoproterenol] which results in increased adenylate cyclase-activating adrenergic receptor signaling pathway], in HeLa Cells (PMID 15598656)
- Egtazic Acid inhibits the reaction [[[GNAS protein results in increased susceptibility to Isoproterenol] which results in increased adenylate cyclase-activating adrenergic receptor signaling pathway] which results in increased positive regulation of calcium ion import across plasma membrane], in HeLa Cells (PMID 15598656)
- [GNAL protein results in increased susceptibility to Isoproterenol] which results in increased adenylate cyclase-activating adrenergic receptor signaling pathway, in HeLa Cells (PMID 15598656)
- [[GNAL protein results in increased susceptibility to Isoproterenol] which results in increased adenylate cyclase-activating adrenergic receptor signaling pathway] which results in increased abundance of Cyclic AMP, in HeLa Cells (PMID 15598656)
- [[GNAL protein results in increased susceptibility to Isoproterenol] which results in increased adenylate cyclase-activating adrenergic receptor signaling pathway] which results in increased positive regulation of calcium ion import across plasma membrane, in HeLa Cells (PMID 15598656)
- [GNAS protein results in increased susceptibility to Isoproterenol] which results in increased adenylate cyclase-activating adrenergic receptor signaling pathway, in HeLa Cells (PMID 15598656)
- [[GNAS protein results in increased susceptibility to Isoproterenol] which results in increased adenylate cyclase-activating adrenergic receptor signaling pathway] which results in increased abundance of Cyclic AMP, in HeLa Cells (PMID 15598656)
- [[GNAS protein results in increased susceptibility to Isoproterenol] which results in increased adenylate cyclase-activating adrenergic receptor signaling pathway] which results in increased positive regulation of calcium ion import across plasma membrane, in HeLa Cells (PMID 15598656)
- Isoproterenol results in increased adenylate cyclase-activating adrenergic receptor signaling pathway, in HeLa Cells (PMID 15598656)
- [Isoproterenol results in increased adenylate cyclase-activating adrenergic receptor signaling pathway] which results in increased abundance of Cyclic AMP, in HeLa Cells (PMID 15598656)
- [Isoproterenol results in increased adenylate cyclase-activating adrenergic receptor signaling pathway] which results in increased positive regulation of calcium ion import across plasma membrane, in HeLa Cells (PMID 15598656)
- Isoproterenol affects apoptotic process, in Heart (PMID 24286936)
- [Phenylephrine co-treated with Isoproterenol] results in increased apoptotic process, in Pulmonary Alveoli, Epithelial Cells, Cell Line (PMID 11504689)
- 3-(2,4-dichloro-5-methoxyphenyl)-2-sulfanyl-4(3H)-quinazolinone inhibits the reaction [Isoproterenol results in decreased ATP biosynthetic process], in Embryonic Stem Cells, Myocytes, Cardiac (PMID 31830493)
- Isoproterenol results in decreased ATP biosynthetic process, in Embryonic Stem Cells, Myocytes, Cardiac (PMID 31830493)
